Amino acid transport across the plasma membrane

Organism: Homo sapiens
Source: Reactome R-HSA-352230; GO: amino acid transport (GO:0006865)

Parent pathway: SLC-mediated transport of amino acids

Amino acid transport across plasma membranes is critical to the uptake of these molecules from the gut, to their reabsortion in the kidney proximal tubulues, and to their distribution to cells in which they are required for the synthesis of proteins and of amino acid derived small molecules such as neurotransmitters. Physiological studies have defined 18 "systems" that mediate amino acid transport, each characterized by its amino acid substrates, as well as its pH sensitivity and its association (or not) with ion transport. More recently, molecular cloning studies have allowed the identification of the plasma membrane transport proteins that mediate these reactions. Amino acid uptake mediated by 17 of these transporters is annotated here (Broer 2008).
PMID: 18195088

Steps, following the curated links (steps without a link are placed after those that make their inputs):

Step 1. SLC1A5-mediated exchange of alanine and glutamine across the plasma membrane
SLC1A5, associated with the plasma membrane, mediates the exchange of extracellular alanine for cytosolic glutamine (Broer et al. 2000).
Inputs: Na+ [extracellular region] + L-Gln [cytosol] + Na+ [cytosol] + L-Ala [extracellular region]
Outputs: L-Gln [extracellular region] + Na+ [extracellular region] + L-Ala [cytosol] + Na+ [cytosol]
Catalysed by: SLC1A5 [plasma membrane], amino acid transmembrane transporter activity
Where:
  L-Gln = L-glutamine zwitterion
  L-Ala = L-alanine zwitterion
PMID: 10698697, 8702519

Step 2. SLC1A4-mediated exchange of extracellular cysteine for cytosolic alanine, serine, or threonine
SLC1A4, associated with the plasma membrane, mediates the exchange of cysteine and an extracellular sodium ion for a cytosolic sodium ion and any one of the four amino acids alanine, serine, threonine, or cysteine (Zerangue and Kavanaugh 1996).
Inputs: Na+ [extracellular region] + Na+ [cytosol] + alanine, serine, threonine, or cysteine [cytosol] + Cys [extracellular region]
Outputs: Na+ [extracellular region] + Na+ [cytosol] + L-Cys [cytosol] + alanine, serine, threonine, or cysteine [extracellular region]
Catalysed by: SLC1A4 [plasma membrane], amino acid transmembrane transporter activity
Where:
  alanine, serine, threonine, or cysteine = any of L-Ala, Ser, L-Thr, L-Cys
  Ser = L-serine zwitterion
  L-Thr = L-threonine zwitterion
  L-Cys = L-cysteine zwitterion
  Cys = L-cysteine zwitterion
PMID: 8101838, 8340364, 8910405

Step 3. SLC1A4-mediated exchange of extracellular alanine for cytosolic serine, threonine, or cysteine
SLC1A4, associated with the plasma membrane, mediates the exchange of alanine and an extracellular sodium ion for a cytosolic sodium ion and any one of the four amino acids alanine, serine, threonine, or cysteine (Zerangue and Kavanaugh 1996).
Inputs: Na+ [extracellular region] + Na+ [cytosol] + alanine, serine, threonine, or cysteine [cytosol] + L-Ala [extracellular region]
Outputs: Na+ [extracellular region] + L-Ala [cytosol] + Na+ [cytosol] + alanine, serine, threonine, or cysteine [extracellular region]
Catalysed by: SLC1A4 [plasma membrane], amino acid transmembrane transporter activity
PMID: 8101838, 8340364, 8910405
Followed by: step 10, step 11, step 8, step 9, step 12, step 6

Step 4. SLC1A4-mediated exchange of extracellular serine for cytosolic alanine, threonine, or cysteine
SLC1A4, associated with the plasma membrane, mediates the exchange of serine and an extracellular sodium ion for a cytosolic sodium ion and any one of the four amino acids alanine, serine, threonine, or cysteine (Zerangue and Kavanaugh 1996).
Inputs: Na+ [extracellular region] + Na+ [cytosol] + L-Ser [extracellular region] + alanine, serine, threonine, or cysteine [cytosol]
Outputs: Ser [cytosol] + Na+ [extracellular region] + Na+ [cytosol] + alanine, serine, threonine, or cysteine [extracellular region]
Catalysed by: SLC1A4 [plasma membrane], amino acid transmembrane transporter activity
Where:
  L-Ser = L-serine zwitterion
PMID: 8101838, 8340364, 8910405

Step 5. SLC1A4-mediated exchange of extracellular threonine for cytosolic alanine, serine, or cysteine
SLC1A4, associated with the plasma membrane, mediates the exchange of threonine and an extracellular sodium ion for a cytosolic sodium ion and any one of the four amino acids alanine, serine, threonine, or cysteine (Zerangue and Kavanaugh 1996).
Inputs: Na+ [extracellular region] + Na+ [cytosol] + alanine, serine, threonine, or cysteine [cytosol] + L-Thr [extracellular region]
Outputs: Na+ [extracellular region] + L-Thr [cytosol] + Na+ [cytosol] + alanine, serine, threonine, or cysteine [extracellular region]
Catalysed by: SLC1A4 [plasma membrane], amino acid transmembrane transporter activity
PMID: 8101838, 8340364, 8910405

Step 6. SLC38A3-mediated uptake of glutamine, histidine, asparagine, and alanine
SLC38A3 (SN1), associated with the plasma membrane, mediates the uptake of glutamine, histidine, and, with lower efficiency, alanine and asparagine. Uptake of one molecule of amino acid is coupled to the uptake of two sodium ions and the export of one H+. Northern blotting experiments indicate gene expression in liver and kidney, and at much lower levels in brain, lung, skeletal muscle, spleen, stomach, testis, kidney, and intestine (Fei et al. 2000; Nakanishi et al. 2001).
Inputs: 2 Na+ [extracellular region] + ligands of SLC38A3 [extracellular region] + H+ [cytosol]
Outputs: ligands of SLC38A3 [cytosol] + 2 Na+ [cytosol] + H+ [extracellular region]
Catalysed by: SLC38A3 [plasma membrane], amino acid transmembrane transporter activity
Where:
  ligands of SLC38A3 = any of L-Gln, L-His, L-Asn, L-Ala
  L-His = L-histidine zwitterion
  L-Asn = L-asparagine zwitterion
PMID: 11243884, 10823827

Step 7. SLC1A5-mediated exchange of glutamine and alanine across the plasma membrane
SLC1A5, associated with the plasma membrane, mediates the exchange of extracellular glutamine for cytosolic alanine (Broer et al. 2000).
Inputs: L-Gln [extracellular region] + Na+ [extracellular region] + L-Ala [cytosol] + Na+ [cytosol]
Outputs: Na+ [extracellular region] + L-Gln [cytosol] + Na+ [cytosol] + L-Ala [extracellular region]
Catalysed by: SLC1A5 [plasma membrane], amino acid transmembrane transporter activity
PMID: 10698697, 8702519

Step 8. SLC38A1 (ATA1)-mediated uptake of neutral amino acids
SLC38A1 (ATA1), associated with the plasma membrane, mediates the uptake of neutral amino acids, especially alanine, asparagine, glutamine, methionine, and serine in a sodium ion-dependent transport process. Northern blotting experiments indicate gene expression in placenta and heart, and at lower levels in other tissues including brain, lung, skeletal muscle, spleen, stomach and testis, but not kidney or intestine (Wang et al. 2000).
Inputs: ligands of SLC38A1 [extracellular region] + Na+ [extracellular region]
Outputs: Na+ [cytosol] + ligands of SLC38A1 [cytosol]
Catalysed by: SLC38A1 [plasma membrane], amino acid transmembrane transporter activity
Where:
  ligands of SLC38A1 = any of L-Ala, L-Asn, L-Gln, L-methionine, L-Ser
  L-methionine = L-methionine zwitterion
PMID: 10891391

Step 9. SLC6A14-mediated uptake of basic and neutral amino acids and of beta-alanine
SLC6A14, associated with the plasma membrane, mediates the uptake of multiple basic and nonpolar amino acids as well as beta-alanine. Uptake of one amino acid molecule is accompanied by uptake of two sodium ions and a chloride ion. As assessed by Northern blotting, SLC6A14 is expressed at high levels in lung but only at low levels, if at all, in intestine or kidney (Sloan & Mager 1999, Anderson et al. 2008).
Inputs: 2 Na+ [extracellular region] + SLC6A14 ligands [extracellular region] + Cl- [extracellular region]
Outputs: SLC6A14 ligands [cytosol] + 2 Na+ [cytosol] + Cl- [cytosol]
Catalysed by: SLC6A14 [plasma membrane], amino acid transmembrane transporter activity
Where:
  SLC6A14 ligands = any of L-Ala, L-Arg, L-His, L-Ile, L-Leu, L-Lys, L-methionine, L-Val, Cys, L-Ser, b-Ala, Gly, L-Trp
  L-Arg = L-argininium(1+)
  L-Ile = L-isoleucine zwitterion
  L-Leu = L-leucine zwitterion
  L-Lys = L-lysinium(1+)
  L-Val = L-valine zwitterion
  b-Ala = beta-alanine zwitterion
  Gly = glycine zwitterion
  L-Trp = L-tryptophan zwitterion
PMID: 10446133, 18599538
Leads on, in another pathway, to: Vesicular inhibitory amino acid transport (in SLC-mediated transport of neurotransmitters)

Step 10. SLC36A1-mediated uptake of glycine, proline, and alanine
SLC36A1 (PAT1), associated with the plasma membrane, mediates the uptake of glycine, alanine, and proline coupled to the uptake of a proton. Northern blotting experiments indicate gene expression principally in the intestine (Chen et al. 2003).
Inputs: H+ [extracellular region] + ligands of SLC36A1 [extracellular region]
Outputs: ligands of SLC36A1 [cytosol] + H+ [cytosol]
Catalysed by: SLC36A1 [plasma membrane], amino acid transmembrane transporter activity
Where:
  ligands of SLC36A1 = any of Gly, L-Pro, L-Ala
  L-Pro = L-proline zwitterion
PMID: 12527723

Step 11. SLC38A2 (ATA2)-mediated uptake of neutral amino acids
SLC38A2 (ATA2), associated with the plasma membrane, mediates the uptake of neutral amino acids, especially alanine, asparagine, glutamine, glycine, leucine, methionine, proline, and threonine in a sodium ion-dependent transport process. Northern blotting experiments indicate gene expression in placenta and heart, and at lower levels in other tissues including brain, lung, skeletal muscle, spleen, stomach, testis, kidney, and intestine (Hatanaka et al. 2000).
Inputs: Na+ [extracellular region] + ligands of SLC38A2 [extracellular region]
Outputs: Na+ [cytosol] + ligands of SLC38A2 [cytosol]
Catalysed by: SLC38A2 [plasma membrane], amino acid transmembrane transporter activity
Where:
  ligands of SLC38A2 = any of L-Ala, L-Asn, L-Gln, Gly, L-Leu, L-methionine, L-Pro, L-Ser, L-Thr
PMID: 10930503

Step 12. SLC38A5-mediated uptake of glutamine, histidine, asparagine, and serine
SLC38A5 (SN2), associated with the plasma membrane, mediates the uptake of asparagine, glutamine, histidine, serine and, with lower efficiency, alanine and glycine. Indirect assays suggest that amino acid uptake is coupled to the uptake of sodium ion(s) and the export of H+. Northern blotting experiments indicate gene expression in brain and stomach, and at lower levels in liver, lung, and intestine (Nakanishi et al. 2001).
Inputs: ligands of SLC38A5 [extracellular region] + Na+ [extracellular region] + H+ [cytosol]
Outputs: ligands of SLC38A5 [cytosol] + Na+ [cytosol] + H+ [extracellular region]
Catalysed by: SLC38A5 [plasma membrane], amino acid transmembrane transporter activity
Where:
  ligands of SLC38A5 = any of L-Asn, L-Gln, L-His, L-Ser, L-Ala, Gly
PMID: 11243884

Step 13. SLC7A1 (CAT-1)-mediated uptake of cationic amino acids
SLC7A1 mediates the uptake of cationic amino acids across the plasma membranes of non-epithelial cells (Broer 2008; Closs et al. 1997; Furesz et al. 2002; Kamath et al. 1999).
Inputs: L-Arg, L-Lys, L-Orn [extracellular region]
Outputs: L-Arg, L-Lys, L-Orn [cytosol]
Catalysed by: SLC7A1 [plasma membrane], amino acid transmembrane transporter activity
Where:
  L-Arg, L-Lys, L-Orn = any of L-Arg, L-Lys, L-Orn
  L-Orn = L-ornithinium(1+)
PMID: 10485994, 9174363, 18195088, 12202949

Step 14. SLC7A2, isoform A (CAT-2A)-mediated uptake of cationic amino acids
SLC7A2, isoform A, mediates the uptake of cationic amino acids across the plasma membranes of non-epithelial cells (Broer 2008; Closs et al. 1997).
Inputs: L-Arg, L-Lys, L-Orn [extracellular region]
Outputs: L-Arg, L-Lys, L-Orn [cytosol]
Catalysed by: SLC7A2-2 [plasma membrane], amino acid transmembrane transporter activity
PMID: 9174363, 18195088

Step 15. SLC7A2, isoform B (CAT-2B)-mediated uptake of cationic amino acids
SLC7A2, isoform B, mediates the uptake of cationic amino acids across the plasma membranes of non-epithelial cells (Broer 2008; Closs et al. 1997; Furesz et al. 2002).
Inputs: L-Arg, L-Lys, L-Orn [extracellular region]
Outputs: L-Arg, L-Lys, L-Orn [cytosol]
Catalysed by: SLC7A2-1 [plasma membrane], amino acid transmembrane transporter activity
PMID: 9174363, 18195088, 12202949

Step 16. SLC7A3 (CAT-3)-mediated uptake of cationic amino acids
SLC7A3 mediates the uptake of cationic amino acids across the plasma membranes of non-epithelial cells (Vekony et al. 2001).
Inputs: L-Arg, L-Lys, L-Orn [extracellular region]
Outputs: L-Arg, L-Lys, L-Orn [cytosol]
Catalysed by: SLC7A3 [plasma membrane], amino acid transmembrane transporter activity
PMID: 11591158

Step 17. SLC7A9:SLC3A1 exchanges L-Arg, CySS-, L-Lys for L-Leu
SLC7A9 as a heterodimer with SLC3A1 in the plasma membrane mediates the exchange of arginine (L-Arg), lysine (L-Lys), or cystine (CySS-) for leucine (L-Leu) and other neutral amino acids. The physiological concentrations of these amino acids favor neutral amino acid export and arginine/lysine/cystine import. Defects in SLC7A9 and SLC3A1 cause cystinuria. In the body, this transport process is prominent in the kidney (Mizoguchi et al. 2001).
Inputs: L-Leu [cytosol] + L-Arg, CySS-, L-Lys [extracellular region]
Outputs: L-Leu [extracellular region] + L-Arg, CySS-, L-Lys [cytosol]
Catalysed by: SLC7A9:SLC3A1 [plasma membrane], amino acid transmembrane transporter activity
Where:
  L-Arg, CySS-, L-Lys = any of L-Arg, CySS-, L-Lys
  CySS- = L-cystine zwitterion
  SLC7A9:SLC3A1 = complex of SLC7A9, SLC3A1
PMID: 11318953

Step 18. SLC7A7:SLC3A2 exchanges L-Arg for L-Leu, Na+ across the plasma membrane
SLC7A7 as a heterodimer with SLC3A2 in the plasma membrane mediates the exchange of arginine (L-Arg) for leucine (L-Leu) and a sodium ion (Na+). The physiological concentrations of arginine and leucine are expected to favor arginine export. By the criterion of Northern blotting, SLC7A6 is predominantly expressed in the kidney (Pfeiffer et al. 2000).
Inputs: Na+ [extracellular region] + L-Arg [cytosol] + L-Leu [extracellular region]
Outputs: L-Arg [extracellular region] + L-Leu [cytosol] + Na+ [cytosol]
Catalysed by: SLC7A7:SLC3A2 heterodimer [plasma membrane], amino acid transmembrane transporter activity
Where:
  SLC7A7:SLC3A2 heterodimer = complex of SLC7A7, SLC3A2
PMID: 9878049

Step 19. SLC7A6 (y+LAT2)-mediated exchange of extracellular leucine for cytosolic arginine
SLC7A6 as a heterodimer with SLC3A2 in the plasma membrane mediates the exchange of arginine for leucine and a sodium ion. The physiological concentrations of arginine and leucine are expected to favor arginine export. By the criterion of Northern blotting, SLC7A6 is expressed in a variety of tissues (Broer et al. 2000).
Inputs: Na+ [extracellular region] + L-Arg [cytosol] + L-Leu [extracellular region]
Outputs: L-Arg [extracellular region] + L-Leu [cytosol] + Na+ [cytosol]
Catalysed by: SLC7A6:SLC3A2 heterodimer [plasma membrane], amino acid transmembrane transporter activity
Where:
  SLC7A6:SLC3A2 heterodimer = complex of SLC7A6, SLC3A2
PMID: 10903140

Step 20. SLC43A2 (LAT4)-mediated uptake of large neutral amino acids
SLC43A2 (LAT4), associated with the plasma membrane, mediates the uptake of isoleucine, leucine, methionine, phenylalanine, and valine in a biphasic and sodium ion-independent transport process. Northern blotting and in situ hybridization experiments indicate gene expression in kidney and intestine (Bodoy et al. 2005).
Inputs: ligands of SLC43A1,2 [extracellular region]
Outputs: ligands of SLC43A1,2 [cytosol]
Catalysed by: SLC43A2 [plasma membrane], amino acid transmembrane transporter activity
Where:
  ligands of SLC43A1,2 = any of L-Ile, L-Leu, L-methionine, L-Phe, L-Val
  L-Phe = L-phenylalanine zwitterion
PMID: 15659399

Step 21. SLC43A1 (LAT3)-mediated uptake of large neutral amino acids
SLC43A1 (LAT3), associated with the plasma membrane, mediates the uptake of isoleucine, leucine, methionine, phenylalanine, and valine in a biphasic and sodium ion-independent transport process. Northern blotting experiments indicate gene expression in liver, pancreas, and skeletal muscle, and at lower levels in many tissues including kidney and intestine (Babu et al. 2003).
Inputs: ligands of SLC43A1,2 [extracellular region]
Outputs: ligands of SLC43A1,2 [cytosol]
Catalysed by: SLC43A1 [plasma membrane], amino acid transmembrane transporter activity
PMID: 12930836

Step 22. SLC36A4 transports extracellular L-Pro to the cytosol
Plasma membrane-associated SLC36A4 (solute carrier family 36 member 4, also known as PAT4 - proton-coupled amino acid transporter 4) mediates the uptake of extracellular L-Pro (L-proline) (Pillai & Meredith 2011).
Inputs: L-Pro [extracellular region]
Outputs: L-Pro [cytosol]
Catalysed by: SLC36A4 [plasma membrane], L-proline transmembrane transporter activity
PMID: 21097500

Step 23. SLC6A20 cotransports L-Pro, Na+ from the extracellular region to cytosol
SLC6A20, associated with the plasma membrane, mediates the uptake of proline plus a sodium ion. The human protein is expressed in the intestine and kidney (Takanaga et al. 2005).
Inputs: Na+ [extracellular region] + L-Pro [extracellular region]
Outputs: Na+ [cytosol] + L-Pro [cytosol]
Catalysed by: SLC6A20 [plasma membrane], amino acid transmembrane transporter activity
PMID: 15632147

Step 24. SLC6A12 (BGT-1)-mediated uptake of GABA and betaine
The plasma membrane transport protein SLC6A12 (BGT-1) mediates the uptake of GABA (gamma-aminobutyrate) and betaine and, less efficiently, of diminobutyrate (DABA) and beta-alanine. Together with each amino acid molecule, 3 sodium ions and 2 chloride ions are taken up. In the body, SLC6A12 is expressed in the proximal tubules of the kidney and cells of the central nervous system (Rasola et al. 1995; Matskevitch et al. 1999).
Inputs: 3 Na+ [extracellular region] + 2 Cl- [extracellular region] + ligands of SLC6A12 (BGT-1) [extracellular region]
Outputs: 3 Na+ [cytosol] + ligands of SLC6A12 (BGT-1) [cytosol] + 2 Cl- [cytosol]
Catalysed by: SLC6A12 [plasma membrane], amino acid transmembrane transporter activity
Where:
  ligands of SLC6A12 (BGT-1) = any of GABA, b-Ala, BET, DAB
  GABA = gamma-aminobutyric acid zwitterion
  BET = glycine betaine
  DAB = L-2,4-diaminobutyric acid
PMID: 10358010, 7589472
Leads on, in another pathway, to: Loading of GABA into clathrin sculpted GABA transport vesicle lumen (in GABA synthesis, release, reuptake and degradation)

Step 25. L-valine(in) = L-valine(out)
SLC7A5, complexed with SLC3A2 in the plasma membrane, mediates the uptake of neutral amino acids. The process is Na+-independent and not coupled to H+ transport. As measured by Northern blotting SLC7A5 is widely expressed in the body. In situ hybridization studies indicate that the gene product is widely expressed in the body but not in the kidney (Pineda et al. 1999; Prasad et al. 1999, Vumma et al. 2008).
Inputs: ligands of SLC7A5 [extracellular region]
Outputs: ligands of SLC7A5 [cytosol]
Catalysed by: SLC7A5:SLC3A2 [plasma membrane], L-amino acid transmembrane transporter activity
Where:
  ligands of SLC7A5 = any of L-His, L-Ile, L-Leu, L-methionine, L-Phe, L-Trp, L-Tyr, L-Val, L-Ala
  L-Tyr = L-tyrosine zwitterion
  SLC7A5:SLC3A2 = complex of SLC7A5, SLC3A2
PMID: 10391915, 18262359, 10049700
Leads on, in another pathway, to: TDO tetramer dioxygenates L-Trp to NFK (in Tryptophan catabolism); IDO1 dioxygenates L-Trp to NFK (in Tryptophan catabolism); IDO2 dioxygenates L-Trp to NFK (in Tryptophan catabolism)

Step 26. SLC6A15-mediated amino acid uptake
SLC6A15, associated with the plasma membrane, mediates the uptake of a broad range of amino acids plus a sodium ion, transporting branched-chain amiono acids and methionine most efficiently. The human protein is expressed in the brain (Takanaga et al. 2005).
Inputs: Na+ [extracellular region] + ligands of SLC6A15 [extracellular region]
Outputs: Na+ [cytosol] + ligands of SLC6A15 [cytosol]
Catalysed by: SLC6A15 [plasma membrane], amino acid transmembrane transporter activity
Where:
  ligands of SLC6A15 = any of L-Ala, L-Asn, L-Gln, L-Ile, L-Leu, L-methionine, L-Pro, L-Thr, L-Val, Cys, L-Ser, HPRO
  HPRO = trans-4-hydroxy-L-proline zwitterion
PMID: 16226721

Step 27. SLC7A11-mediated exchange of extracellular cysteine and cytosolic glutamate
SLC7A11 as a heterodimer with SLC3A2 in the plasma membrane mediates the exchange of glutamate and cystine. Under physiological conditions, cytosolic glutamate concentrations are high and cystine concentrations are low, so glutamate is exported and cystine imported. SLC7A11 is widely expressed in the body (Bassi et al. 2001; Gasol et al. 2004). Note that in Gasol et al., a typographical error has been introduced leading to L-cysteine spelling instead of L-cystine.
Inputs: L-Glu [cytosol] + CySS- [extracellular region]
Outputs: L-Glu [extracellular region] + CySS- [cytosol]
Catalysed by: SLC7A11:SLC3A2 heterodimer [plasma membrane], amino acid transmembrane transporter activity
Where:
  L-Glu = L-glutamate(1-)
  SLC7A11:SLC3A2 heterodimer = complex of SLC7A11, SLC3A2
PMID: 11417227, 15151999

Step 28. SLC25A29 transports basic amino acids from cytosol to mitochondrial matrix
Members of the solute carrier family 25 (SLC25) can transport carboxylates, amino acids, nucleotides and cofactors across the inner mitochondrial membrane, thereby connecting cytosolic and matrix functions. The main physiological role of mitochondrial basic amino acids transporter (SLC25A29) is to carry basic amino acids into the mitochondrion. It transports arginine (L-Arg), lysine (L-Lys), homoarginine (homoArg), methylarginine (methylArg) and, to a much lesser extent, ornithine (L-Orn) and histidine (L-His) (Porcelli et al. 2014).
Inputs: SLC25A29 substrates [cytosol]
Outputs: SLC25A29 substrates [mitochondrial matrix]
Catalysed by: SLC25A29 [mitochondrial inner membrane], basic amino acid transmembrane transporter activity
Where:
  SLC25A29 substrates = any of L-Arg, L-His, L-Lys, L-Orn, homoArg, methylArg
  homoArg = L-homoarginine
  methylArg = N(omega)-methyl-L-arginine
PMID: 24652292

Step 29. SLC6A6-mediated uptake of taurine and beta-alanine
The plasma membrane transport protein SLC6A6 mediates the uptake of taurine and beta-alanine. Together with each amino acid molecule, 2 sodium ions and 1 chloride ion are taken up. SLC6A6 is widely expressed in the body (Ramamoorthy et al. 1994).
Inputs: 2 Na+ [extracellular region] + Cl- [extracellular region] + ligands of SLC6A6 [extracellular region]
Outputs: 2 Na+ [cytosol] + Cl- [cytosol] + ligands of SLC6A6 [cytosol]
Catalysed by: SLC6A6 [plasma membrane], amino acid transmembrane transporter activity
Where:
  ligands of SLC6A6 = any of b-Ala, TAU
  TAU = taurine zwitterion
PMID: 8010975

Step 30. SLC7A10-mediated uptake of small neutral amino acids
SLC7A10, complexed with SLC3A2 in the plasma membrane, mediates the uptake of small neutral amino acids. The process is Na+-independent. As measured by Northern blotting SLC7A10 is widely expressed in the body (Nakauchi et al. 2000).
Inputs: ligands of SLC7A10 [extracellular region]
Outputs: ligands of SLC7A10 [cytosol]
Catalysed by: SLC7A10:SLC3A2 heterodimer [plasma membrane], amino acid transmembrane transporter activity
Where:
  ligands of SLC7A10 = any of D-Ala, D-Ser, L-Ala, Cys, L-Ser, L-Thr, Gly
  D-Ala = D-alanine
  D-Ser = D-serine zwitterion
  SLC7A10:SLC3A2 heterodimer = complex of SLC7A10, SLC3A2
PMID: 10863037

Step 31. SLC36A2 cotransports Gly, L-Pro with H+ from extracellular region to cytosol
SLC36A2 (PAT2), associated with the plasma membrane, has been shown in a limited set of tests in vitro to mediate the uptake of glycine and proline coupled to the uptake of a proton (Boll et al. 2003). PAT2 is most abundantly expressed in kidney and muscle.
Inputs: Gly, L-Pro [extracellular region] + H+ [extracellular region]
Outputs: Gly, L-Pro [cytosol] + H+ [cytosol]
Catalysed by: SLC36A2 [plasma membrane], amino acid transmembrane transporter activity
Where:
  Gly, L-Pro = any of Gly, L-Pro
PMID: 12809675

Step 32. SLC6A19-mediated uptake of neutral amino acids
SLC6A19 mediates the uptake of neutral amino acids across the plasma membrane. Uptake of an amino acid molecule is accompanied by uptake of a sodium ion. The protein is abundant in cells in the small intestine and kidney. Its deficiency is associated with Hartnup disorder, the failure to take up neutral amino acids efficiently from the gut lumen and to reabsorb them in the proximal kidney tubule (Kleta et al. 2004, Seow et al. 2004).
Inputs: Na+ [extracellular region] + ligands of SLC6A19 [extracellular region]
Outputs: Na+ [cytosol] + ligands of SLC6A19 [cytosol]
Catalysed by: SLC6A19 [plasma membrane], amino acid transmembrane transporter activity
Where:
  ligands of SLC6A19 = any of Gly, L-Ala, L-Gln, L-Ile, L-Leu, L-methionine, L-Phe, L-Trp, L-Tyr, L-Val, Cys, L-Ser
PMID: 15286787, 15286788
Leads on, in another pathway, to: Vesicular inhibitory amino acid transport (in SLC-mediated transport of neurotransmitters)

Step 33. SLC38A4 (ATA3)-mediated uptake of arginine and lysine
SLC38A4 (ATA3), associated with the plasma membrane, mediates the sodium-independent uptake of arginine and lysine. SLC38A4 was first identified on the basis of its similarity to SLC38A1 and SLC38A2. Like those two transporters, it can mediate the sodium-dependent uptake of neutral amino acids in cultured cells transfected with an expression vector, but it does so very inefficiently and its role, if any, in neutral amino acid uptake in vivo is unclear. By Northern blotting, SLC38A4 is abundant in liver and undetectable in all other tissues tested, including heart, placenta, kidney, and intestine (Hatanaka et al. 2001).
Inputs: ligands of SLC38A4 [extracellular region]
Outputs: ligands of SLC38A4 [cytosol]
Catalysed by: SLC38A4 [plasma membrane], amino acid transmembrane transporter activity
Where:
  ligands of SLC38A4 = any of L-Arg, L-Lys
PMID: 11342143

Step 34. SLC7A8-mediated uptake of neutral amino acids
SLC7A8, complexed with SLC3A2 in the plasma membrane, mediates the uptake of neutral amino acids. The process is Na+-independent and not coupled to H+ transport. As measured by Northern blotting SLC7A8 is widely expressed in the body. In situ hybridization studies indicate that the gene product is abundant in kidney proximal tubules (Pineda et al. 1999; Park et al. 2005)
Inputs: ligands of SLC7A8 [extracellular region]
Outputs: ligands of SLC7A8 [cytosol]
Catalysed by: SLC7A8:SLC3A2 heterodimer [plasma membrane], amino acid transmembrane transporter activity (active unit: SLC7A8)
Where:
  ligands of SLC7A8 = any of L-Ala, L-Asn, L-Gln, L-His, L-Ile, L-Leu, L-methionine, L-Phe, L-Thr, L-Trp, L-Tyr, L-Val, Cys, L-Ser, Gly
  SLC7A8:SLC3A2 heterodimer = complex of SLC7A8, SLC3A2
PMID: 15918515, 10391915

Step 35. SLC16A10-mediated uptake of aromatic amino acids
SLC16A10 mediates the reversible facilitated diffusion of phenylalanine, tyrosine, and tryptophan across the plasma membrane. The process is Na+-independent and not coupled to H+ transport. As measured by Northern blotting SLC16A10 is widely expressed in the body but especially abundant in kidney. In situ hybridization studies indicate that the gene product is abundant in kidney proximal tubules (Kim et al. 2001; Kim et al. 2002; Park et al. 2005).
Inputs: ligands of SLC16A10 [extracellular region]
Outputs: ligands of SLC16A10 [cytosol]
Catalysed by: SLC16A10 [plasma membrane], amino acid transmembrane transporter activity
Where:
  ligands of SLC16A10 = any of L-Phe, L-Trp, L-Tyr
PMID: 15918515, 11278508, 11827462

Members (32): SLC16A10, SLC1A4, SLC1A5, SLC25A29, SLC36A1, SLC36A2, SLC36A4, SLC38A1, SLC38A2, SLC38A3, SLC38A4, SLC38A5, SLC3A1, SLC3A2, SLC43A1, SLC43A2, SLC6A12, SLC6A14, SLC6A15, SLC6A19, SLC6A20, SLC6A6, SLC7A1, SLC7A10, SLC7A11, SLC7A2, SLC7A3, SLC7A5, SLC7A6, SLC7A7, SLC7A8, SLC7A9